Pathway figure: Nm23-H1suppression of tumor metastasis may depend on at least three pathways
Paper: Clinical-Translational Approaches to the Nm23-H1 Metastasis Suppressor. Patricia S. Steeg, et al. Clin Cancer Res. ;14(16):5006-5012. PMC2730725, Fig. 1
Text mining of the figure suggests these Homo sapiens genes: STRAP, SET, L1CAM

Caption: Nm23-H1suppression of tumor metastasis may depend on at least three pathways. A, Nm23-H1is a histidine protein kinase; its substrates include aldolase C, ATP-citrate lyase, and the Ksr, which is a scaffold for the MAP kinase pathway. Differential expression levels of Nm23-H1 result in altered binding of Hsp90 to Ksr, which leads to changes in its degradation and, consequently, ERK activation. B, binding proteins can titrate out free Nm23-H1, resulting in the loss of suppressive capacity.Viral proteins, the Pn protein, transcription factors, and TGF-β signaling intermediates bind Nm23-H1. C, a number of cell surface receptors and growth factors are up-regulated in expression as Nm23-H1is down-regulated. Of these, the receptor for serum LPA, EDG2, is capable of overcoming the Nm23-H1inhibition of both motility in vitro and metastasis in vivo. D, other activities for Nm23-H1 include a DNA exonuclease activity and a member of the set complex, which may potentially contribute to antimetastatic function. Ksr, kinase suppressor of ras; MAP, mitogen-activated protein; Hsp, heat shock protein; ERK, extracellular signal-regulated kinase; Pn, prune; TGF, transforming growth factor; LPA, lysophosphatidic acid.
